Candidate Homo sapiens genes, from OCR of the figure and alias matching: TSC1, RHEB, PTEN, TFEB, TFE3, PDK1, ULK1

Caption: Overview of the PI3K/AKT/mTOR pathway and drug targets. Drugs that positively (AKT, PI3K, PDK1, and Rheb) or negatively (AMPK, PTEN, TSC1/2 complex) regulate the mTORC1 signaling process are highlighted. Depending on upstream and downstream regulators of these networks' autophagy may be activated or inhibited. Figure created with BioRender.com.
Paper: Autophagy-targeted therapy to modulate age-related diseases: Success, pitfalls, and new directions. Waleska Kerllen Martins, et al. Curr Res Pharmacol Drug Discov. 2021;2:100033. PMC8663935, F4
Pathway figure: Autophagy-targeted therapy to modulate age-related diseases: Success, pitfalls, and new directions
